Regulog: TPP - Thermoanaerobacterales
Species: Thermoanaerobacterales
Database: RegPrecise 3
Biological process: Thiamine biosynthesis
Effector: Thiamine pyrophosphate
Regulator family: RF00059
Regulator type: RNA regulatory element
Genomes: Thermoanaerobacter ethanolicus X514 (8 genes); Thermoanaerobacter italicus Ab9 (4 genes); Carboxydothermus hydrogenoformans Z-2901 (8 genes); Moorella thermoacetica ATCC 39073 (4 genes); Thermoanaerobacter tengcongensis MB4 (6 genes); Caldicellulosiruptor saccharolyticus DSM 8903 (7 genes); Anaerocellum thermophilum DSM 6725 (6 genes)

Regulated gene orthologs, most conserved first:
- thiE (Thiamin-phosphate pyrophosphorylase (EC 2.5.1.3)): 7 of 7 genomes (ThiE, Thit_0601, ThiE, Moth_0547, TTE2233, Csac_0254, Athe_0372)
- thiC (Thiamin biosynthesis protein ThiC): 7 of 7 genomes (Teth514_0974, Thit_1845, CHY_0747, Moth_1401, TTE1565, Csac_0255, Athe_0373)
- thiD (Phosphomethylpyrimidine kinase (EC 2.7.4.7)): 4 of 7 genomes (ThiD, ThiD, TTE2235, ThiD)
- thiT (Substrate-specific component ThiT of thiamin ECF transporter): 4 of 7 genomes (Teth514_0633, Thit_2199, CHY_0230, TTE2512)
- thiG (Thiazole biosynthesis protein ThiG): 4 of 7 genomes (CHY_1262, Moth_1663, Csac_0251, Athe_0369)
- thiH (2-iminoacetate synthase (EC 1.3.99.n2)): 4 of 7 genomes (CHY_1263, Moth_1664, Csac_0252, Athe_0370)
- thiM (Hydroxyethylthiazole kinase (EC 2.7.1.50)): 3 of 7 genomes (Teth514_0567, CHY_0748, TTE2232)
- thiF (Sulfur carrier protein adenylyltransferase ThiF): 3 of 7 genomes (CHY_1264, Csac_0253, Athe_0371)
- thiS (Sulfur carrier protein ThiS): 2 of 7 genomes (Csac_0250, Athe_0368)
- thiW (Substrate-specific component ThiW of predicted thiazole ECF transporter): 1 of 7 genomes (Teth514_0568)
- cytX (Predicted hydroxymethylpyrimidine transporter CytX): 1 of 7 genomes (Teth514_0569)
- thiL (Thiamine-monophosphate kinase (EC 2.7.4.16)): 1 of 7 genomes (CHY_0749)
- oarX (Thiamin-related 3-oxoacyl-[acyl-carrier protein] reductase OarX): 1 of 7 genomes (TTE2234)
